hypothetical protein (PA5341)

Organism: Pseudomonas aeruginosa PAO1
Location: Cytoplasmic Membrane
General function: amino acid transport

Gene Ontology:
Component: membrane
Process: amino acid transport